# 2'-Deoxy-5-hydroxymethylcytidine-5'-triphosphate <=> 5-Hydroxymethylcytosine in DNA
KEGG reaction R11029

Equation
2'-Deoxy-5-hydroxymethylcytidine-5'-triphosphate <=> 5-Hydroxymethylcytosine in DNA

Compounds
- 2'-Deoxy-5-hydroxymethylcytidine-5'-triphosphate (C11039, C10H18N3O14P3)
- 5-Hydroxymethylcytosine in DNA (C21031, C10H16N3O8P(C5H8O5PR)n(C5H8O5PR)n)

Substrate-product pairs
- 2'-Deoxy-5-hydroxymethylcytidine-5'-triphosphate / 5-Hydroxymethylcytosine in DNA (RC03332)

Enzymes
- DNA-directed DNA polymerase (EC 2.7.7.7)

Orthologs
- Straboviridae DNA polymerase (gp43, K18942)

Comment
- incomplete reaction
